3,9-bis((ethylthio)methyl)-K-252a
Mus musculus, Comparative Toxicogenomics Database, MeSH C106592

3,9-bis((ethylthio)methyl)-K-252a results in decreased expression of mRNA:
- Csf2, Il6, Nos2, Plau, Ptgs2, Tnf (PMID 15294995)

3,9-bis((ethylthio)methyl)-K-252a results in increased expression of mRNA:
- Atf4, Birc2 (PMID 15294995)

Interactions in context:
- 3,9-bis((ethylthio)methyl)-K-252a inhibits the reaction [Colchicine results in increased activity of JUN protein] (PMID 16478524)
- 3,9-bis((ethylthio)methyl)-K-252a inhibits the reaction [Colchicine results in increased cleavage of SPTAN1 protein] (PMID 16478524)
- 3,9-bis((ethylthio)methyl)-K-252a inhibits the reaction [methylmercuric chloride results in decreased expression of TH mRNA] (PMID 21385734)

Effects on cell and tissue processes:
- 3,9-bis((ethylthio)methyl)-K-252a inhibits the reaction [Colchicine results in increased apoptotic process], in Neurons, Cells, Cultured (PMID 16478524)
